Lipoyl-AMP + [Lipoyl-carrier protein]-L-lysine <=> Protein N6-(lipoyl)lysine + AMP
KEGG reaction R07771

Equation:
Lipoyl-AMP + [Lipoyl-carrier protein]-L-lysine <=> Protein N6-(lipoyl)lysine + AMP

Compounds:
  AMP (C00020, C10H14N5O7P)
  Protein N6-(lipoyl)lysine (C16237, C8H14NOS2R)
  Lipoyl-AMP (C16238, C18H26N5O8PS2)
  [Lipoyl-carrier protein]-L-lysine (C16240, NH2R)

Substrate-product pairs:
  AMP / Lipoyl-AMP (RC00070)
  Protein N6-(lipoyl)lysine / [Lipoyl-carrier protein]-L-lysine (RC00992)
  Protein N6-(lipoyl)lysine / Lipoyl-AMP (RC02896)

Enzymes:
  lipoate---protein ligase (EC 6.3.1.20)

Orthologs:
  lipoate---protein ligase (lplA, lplJ, K03800): E. coli lplA
  lipoyltransferase 1 (LIPT1, K10105): human LIPT1

Cross-references:
  RHEA: 20476
